Automatic matches of the figure's words to Homo sapiens gene names (unchecked): IDO1, AADAT, KATNB1, F11R, TSTD1, DLX3, TDO2

Caption: Schematic representation of the kynurenine pathway of tryptophan degradation, whereby tryptophan is degraded to kynurenine by tryptophan dioxygenase (TDO) or indoleamine dioxygenase (IDO). Subsequently, kynurenine is degraded to 3-hydroxykynurenine (3-HK) or kynurenic acid (KYNA) by kynurenine 3-monooxygenase (KMO) or kynurenine aminotransferase II (KAT II), respectively. PF-04859989 (blue) is an irreversible KAT II inhibitor
Paper: Biochemical
Regulation of Brain Kynurenic Acid Synthesis
and Inhibition in Rats Is Sensitive to the Time of Day. Courtney J. Wright, et al. ACS Chem Neurosci. 2026 Mar 27;17(8). PMC13088189, F1
Pathway figure: Kynurenine pathway of tryptophan degradation, whereby tryptophan is degraded to kynurenine by tryptophan dioxygenase (TDO) or indoleamine dioxygenase (IDO)
